Candidate Homo sapiens genes, from OCR of the figure and alias matching: KEAP1, CUL3, MAF, NQO1
Candidate Mus musculus genes, from OCR of the figure and alias matching: Keap1, Cul3, Maf, Nqo1

Caption: Oxidative stress pathway in normal conditions and in HNSCC. In non‐stressful conditions, KEAP1 ubiquinates NFE2L2 and promotes its degradation. Under conditions of oxidative stress such as head and neck cancer (HNSCC), KEAP1 is modified and inactivated. NFE2L2 is then stabilizes, accumulates, and translocates into the nucleus. NFE2L2 induces genes regulated by the antioxidant response element (ARE). Downstream defense enzymes include NAD(P)H quinone oxidoreductase 1 (NQO1) and heme oxygenase‐1 (HO1)
Paper: Correlation of alterations in the KEAP1/CUL3/NFE2L2 pathway with radiation failure in larynx squamous cell carcinoma. Siddharth Sheth, et al. Laryngoscope Investig Otolaryngol. 2021 Aug;6(4):699-707. PMC8356873, F1
Pathway figure: Correlation of alterations in the KEAP1/CUL3/NFE2L2 pathway with radiation failure in larynx squamous cell carcinoma
